D-dopachrome decarboxylase
EC 4.1.1.84
Class: Lyases > Carbon-carbon lyases > Carboxy-lyases
Systematic name: D-dopachrome carboxy-lyase (5,6-dihydroxyindole-forming)
Also called: phenylpyruvate tautomerase II; D-tautomerase; D-dopachrome tautomerase; D-dopachrome carboxy-lyase

[Reaction]
- D-dopachrome = 5,6-dihydroxyindole + CO2

[Reactions in KEGG]
- D-Dopachrome <=> 5,6-Dihydroxyindole + CO2 (R07313)

[Substrates]
- D-dopachrome

[Products]
- 5,6-dihydroxyindole; CO2

[Comment]
- This enzyme is specific for D-dopachrome as substrate and belongs to the MIF (macrophage migration inhibitory factor) family of proteins. L-Dopachrome, L- or D-alpha-methyldopachrome and dopaminochrome do not act as substrates (see also EC 5.3.3.12, L-dopachrome isomerase)

[Orthologs]
- D-dopachrome decarboxylase (DDT, K10028): human DDTL, DDT

[History]
- EC 4.1.1.84 created 2005

[References]
- Odh G et al. Isolation of a new tautomerase monitored by the conversion of D-dopachrome to 5,6-dihydroxyindole. Biochem Biophys Res Commun 197:619-24 (1993) PMID:8267597
- Yoshida H et al. NMR characterization of physicochemical properties of rat D-dopachrome tautomerase. Biochem Mol Biol Int 42:891-9 (1997) PMID:9285056
- Sugimoto H et al. Crystal structure of human D-dopachrome tautomerase, a homologue of macrophage migration inhibitory factor, at 1.54 A resolution. Biochemistry 38:3268-79 (1999) PMID:10079069
- Nishihira J et al. Molecular cloning of human D-dopachrome tautomerase cDNA: N-terminal proline is essential for enzyme activation. Biochem Biophys Res Commun 243:538-44 (1998) PMID:9480844
